(R,R)-chrysanthemyl diphosphate + H2O = (R,R)-chrysanthemol + diphosphate
Rhea reaction RHEA:60024

Participants:
- (R,R)-chrysanthemyl diphosphate [(R,R)-chrysanthemyl diphosphate(3−)]: CHEBI:58819; formula C10H17O7P2, charge -3; SMILES CC(C)=C[C@@H]1[C@@H](COP(=O)([O-])OP(=O)([O-])[O-])C1(C)C
- H2O [water]: CHEBI:15377; formula H2O, charge 0; SMILES O
- (R,R)-chrysanthemol: CHEBI:143898; formula C10H18O, charge 0; SMILES CC(C)=C[C@@H]1[C@@H](CO)C1(C)C
- diphosphate [diphosphate(3−)]: CHEBI:33019; formula HO7P2, charge -3; SMILES O=P([O-])([O-])OP(=O)([O-])O
Reaction SMILES (left to right): CC(C)=C[C@@H]1[C@@H](COP(=O)([O-])OP(=O)([O-])[O-])C1(C)C.[H]O[H]>>CC(C)=C[C@@H]1[C@@H](CO)C1(C)C.O=P([O-])([O-])OP(=O)([O-])O
Status: approved, chemically balanced.

Enzymes curated in Swiss-Prot (1 proteins, 1 organisms):
- Tanacetum cinerariifolium (Dalmatian daisy) (Chrysanthemum cinerariifolium): CDS, Bifunctional chrysanthemol synthase, chloroplastic (P0C565; physiological direction left-to-right; experimental; PMID:25378387)

Literature: PMID:25378387
